MNXR196262: S-adenosyl-L-methionine:tricetin 3',5'-O-dimethyltransferase

Reaction: 2 S-adenosyl-L-homocysteine (MNXM1102167) + 3',5'-di-O-methyltricetin (MNXM1632) + 2 H(+) (MNXM1) = tricetin (MNXM1343) + 2 S-adenosyl-L-methionine (MNXM1363767)
Mass and charge balanced.
Compounds:
- S-adenosyl-L-homocysteine (MNXM1102167; chebi:57856), C14H20N6O5S, charge 0, SMILES NC1=NC=NC2=C1N=CN2[C@@H]1O[C@H](CSCC[C@H]([NH3+])C(=O)[O-])[C@@H](O)[C@H]1O
- 3',5'-di-O-methyltricetin (MNXM1632; chebi:60016), C17H13O7, charge -1, SMILES COC1=CC(C2=CC(=O)C3=C(C=C([O-])C=C3O)O2)=CC(OC)=C1O
- H(+) (MNXM1; mnx:PROTON), H, charge 1, SMILES [H+]
- tricetin (MNXM1343; chebi:60045), C15H9O7, charge -1, SMILES O=C1C=C(C2=CC(O)=C(O)C(O)=C2)OC2=C1C(O)=CC([O-])=C2
- S-adenosyl-L-methionine (MNXM1363767; chebi:59789), C15H23N6O5S, charge 1, SMILES C[S+](CC[C@H]([NH3+])C(=O)[O-])C[C@H]1O[C@@H](N2C=NC3=C2N=CN=C3N)[C@H](O)[C@@H]1O
EC numbers: 2.1.1.175 (tricin synthase)

The same reaction in each source database:
- KEGG R09611 (S-adenosyl-L-methionine:tricetin 3',5'-O-dimethyltransferase): 2 S-Adenosyl-L-methionine + Tricetin <=> 2 S-Adenosyl-L-homocysteine + Tricin
- MetaCyc RXN-13196: 2 S-adenosyl-L-methionine + tricetin => tricin + 2 S-adenosyl-L-homocysteine + 2 H+
- Rhea 32347: tricetin + 2 S-adenosyl-L-methionine = 3',5'-di-O-methyltricetin + 2 S-adenosyl-L-homocysteine + 2 H(+)
- ModelSEED rxn16453 (S-adenosyl-L-methionine:tricetin 3',5'-O-dimethyltransferase; R09611; tricin synthase): 2 S-Adenosyl-L-methionine + Tricetin = 2 S-Adenosyl-homocysteine + 2 H+ + Tricin
